Pathway: glycolysis
Organism: Clarkia lewisii (Farewell-to-spring) (Clarkia bottae)

Class: Carbohydrate degradation

Sub-pathway: D-glyceraldehyde 3-phosphate and glycerone phosphate from D-glucose
Step 2 of 4: Glucose-6-phosphate isomerase, cytosolic 1A, gene PGIC1-A, UniProt P34796, EC 5.3.1.9
  alpha-D-glucose 6-phosphate = beta-D-fructose 6-phosphate [RHEA:11816]
  Location: Cytoplasm
Step 2 of 4: Glucose-6-phosphate isomerase, cytosolic 2A, gene PGIC2-A, UniProt P29333, EC 5.3.1.9
  alpha-D-glucose 6-phosphate = beta-D-fructose 6-phosphate [RHEA:11816]
  Location: Cytoplasm
Step 2 of 4: Glucose-6-phosphate isomerase, cytosolic 2B, gene PGIC2-B, UniProt P34797, EC 5.3.1.9
  alpha-D-glucose 6-phosphate = beta-D-fructose 6-phosphate [RHEA:11816]
  Location: Cytoplasm
  Evidence for the pathway: by sequence model
